RAPGEF2
Organism: Homo sapiens
Identifier: Q17RH5

Regulation collected from pathway and interaction resources:
- Signalling regulators without a cited paper, each acts on RAPGEF2: PLK1 [PhosphoSite]